cfap53 (ZFIN:ZDB-GENE-060503-508)
GO-CAM causal activity model. Organism: Danio rerio.

Annotated activities:
- cfap53 acts causally upstream of or within determination of left/right symmetry [mutant phenotype: PMID 26538025]
- cfap53 acts causally upstream of or within cilium movement [mutant phenotype: PMID 25504577]
- cfap53 acts causally upstream of or within epithelial cilium movement involved in determination of left/right asymmetry [mutant phenotype: PMID 26531781]
- cfap53 acts causally upstream of or within cilium assembly [mutant phenotype: PMID 26538025]
Other statements:
- cfap53 (located in axoneme) [direct assay: PMID 25504577]
- cfap53 (located in ciliary base) [direct assay: PMID 25504577]